microRNA: hsa-miR-99b-5p
Species: Homo sapiens
Database: miRTarBase
Content: experimentally tested microRNA to target interactions; genes are those of the organism named

Repressed targets with strong evidence (5):
- ARID3A (AT-rich interaction domain 3A): Luciferase reporter assay, qRT-PCR, Western blot; PMID 28408353
- IGF1R (insulin like growth factor 1 receptor): Luciferase reporter assay, qRT-PCR, Western blot (site uaaguccaguagauuacgggu, uaaguccaguagaucgacgta); PMID 26297545
- MTOR (mechanistic target of rapamycin kinase): FACS, Luciferase reporter assay, qRT-PCR, Western blot; Luciferase reporter assay, qRT-PCR, Western blot (site ACCCGUA); Immunohistochemistry, Luciferase reporter assay, qRT-PCR, Western blot (site 5'CCAUAACUUUAGAAAUACGGGUU3', 5'CCAUAACUUUAGAAACAUUGCAU3'); FACS, Luciferase reporter assay, qRT-PCR, Western blot, Immunohistochemistry (site CAUAACUUUAGAAAUACGGGUU); FACS, Luciferase reporter assay, qRT-PCR, Western blot, Immunohistochemistry; PMID 22299047, 24668416, 26259252, 31819515, 32608991
- RASSF4 (Ras association domain family member 4): Luciferase reporter assay, Microarray, qRT-PCR (site GAAGCUCCUUACGGGUG); PMID 31588838
- RAVER2 (ribonucleoprotein, PTB binding 2): Immunoprecipitaion, Luciferase reporter assay, Western blot; PMID 17637574

Weak evidence from CLASH, PMID 23622248 (40):
ACTG1 ACTR1B AHSA1 ALDH1B1 CAMSAP3 CHEK1 CNTNAP2 DDHD2 DDX39A DHFR DYRK1A EDC3 EDF1 EEF2 EIF4A3 ENO2 ETV6 FAM171A2 FAM8A1 H1-2 H2AZ1 HK1 HOXA3 IGF2BP1 MCM3
MFN2 MT-ND6 NPDC1 OAT PIP4K2B PLA2G4F RNF213 RPS10 RPS2 SP1 TANC2 TMEM127 TRPS1 UBL7 WDR48

Weak evidence from ELISA, qRT-PCR, In situ hybridization, Immunofluorescence, PMID 25378491 (1):
- NOX4 (NADPH oxidase 4)

Weak evidence from HITS-CLIP, PMID 28735896 (1):
- IFIT3 (interferon induced protein with tetratricopeptide repeats 3)

Weak evidence from Microarray, qRT-PCR, PMID 22815788 (2):
GRHL1, PPP1CB

Weak evidence from PAR-CLIP, PMID 21572407 (1):
- CDC50A (cell division cycle 50 P4-ATPase accessory subunit A)

Weak evidence from PAR-CLIP, PMID 22012620 (1):
SMPDL3B

Weak evidence from PAR-CLIP, PMID 23446348 (2):
- SMARCA5 (SNF2 related chromatin remodeling ATPase 5)
- KBTBD8 (kelch repeat and BTB domain containing 8)

Weak evidence from PAR-CLIP, PMID 26701625 (1):
- TRIB1 (tribbles pseudokinase 1)
